Pathway figure: Metabolic remodeling of cancer cells
Paper: Metabolic Plasticity of Tumor Cell Mitochondria. Giuseppe Cannino, et al. Front Oncol. 2018;8:333. PMC6117394, F2
Text mining of the figure suggests these Homo sapiens genes: SCN11A

Caption: Metabolic remodeling of cancer cells. In normal cells (left), a large fraction of glucose is metabolized to pyruvate that is almost completely oxidized to CO2 through TCA (Krebs) cycle and OXPHOS in mitochondria, producing a large amount of ATP. Pyruvate is metabolized to lactate only in conditions of limiting O2. Instead, most cancer cells (right) convert most glucose to lactate regardless of O2 availability (Warburg effect). The increased glucose utilization through glycolysis, associated to an increase in glutamine utilization, generates metabolic intermediates used for the synthesis of nucleic acids through pentose phosphate pathway (PPP), serine biosynthesis pathway (SER) and lipid biosynthesis, providing the building blocks for the anabolic needs of cancer cells. In addition, neoplastic cells undergo an increase in ROS generation, and therefore increase their antioxidant defenses to avoid oxidative damage and maintain ROS homeostasis. GLUTs, Glucose Transporters; MCTs, Lactate Transporters; SLCs, Solute Carriers.
